A compound

Properties
Formula: C7H7NO4
Exact mass: 169.0375
Mol weight: 169.1348

Classification
Risk category of Japanese OTC drugs > Second-class OTC drugs > Inorganic and organic chemicals > Mononitroguaiacol

The compound described above: 2-Methoxy-5-nitrophenol
KEGG compound C17385
Also called: 5-Nitroguaiacol

Cross-references
CAS: 636-93-1
PubChem: 96023738
ChEBI: 81049
PDB-CCD: L8Q[PDBj]
NIKKAJI: J60.116K
